MNXR193064: reaction in the MetaNetX namespace

Reaction: isoproturon-didemethyl + H2O = para-isopropylaniline + H(+) + carbamate
Mass and charge balanced.
Compounds:
- isoproturon-didemethyl (MNXM156929; chebi:83514), C10H14N2O, charge 0, SMILES CC(C)C1=CC=C(NC(N)=O)C=C1
- H2O (WATER; mnx:WATER), H2O, charge 0, SMILES [H]O[H]
- para-isopropylaniline (MNXM159203; chebi:43405), C9H13N, charge 0, SMILES CC(C)C1=CC=C(N)C=C1
- H(+) (MNXM1; mnx:PROTON), H, charge 1, SMILES [H+]
- carbamate (MNXM742; chebi:13941), CH2NO2, charge -1, SMILES [H]N([H])C(=O)[O-]

The same reaction in each source database:
- MetaCyc RXN-21355: 3-[4-(propan-2-yl)phenyl]urea + H2O => 4-(propan-2-yl)aniline + carbamate + H+
